# NrdR regulon

Organism: Vibrio splendidus LGP32
Source: RegPrecise 3
Regulator type: Transcription factor
Regulation mode: repressor
Size: 5 genes in 2 operons
Method: comparative genomics reconstruction; positions are relative to the first gene's start codon

Regulated operons:
- nrdD-nrdG. Sites: CCACAATATCTAGTGT at -86 (score 5.5); TCGCTCTATAGTGTGT at -55 (score 4.3). Genes: nrdD (VS_II0710): Ribonucleotide reductase of class III (anaerobic), large subunit (EC 1.17.4.2); nrdG (VS_II0712): Ribonucleotide reductase of class III (anaerobic), activating protein (EC 1.97.1.4).
- nrdA-nrdB-yfaE. Sites: TAGCACTATCTTGTAA at -165 (score 3.8); CCCCTATATGTTGTGT at -133 (score 5.6). Genes: nrdA (VS_1939): Ribonucleotide reductase of class Ia (aerobic), alpha subunit (EC 1.17.4.1); nrdB (VS_1940): Ribonucleotide reductase of class Ia (aerobic), beta subunit (EC 1.17.4.1); yfaE (VS_1941): Ferredoxin.

Biological process: Deoxyribonucleotide biosynthesis
Effector: Deoxyribonucleotides
Regulator family: NrdR
Regulator locus tag: VS_2414
Regulog: NrdR - Vibrionales
